Reaction: Phosphate + D-Galactosyl-3-N-acetyl-beta-D-galactosamine <-> alpha-D-Galactose 1-phosphate + N-Acetyl-D-galactosamine (SABIO-RK)

Bifidobacterium longum: 1,3-beta-galactosyl-N-acetylhexosamine phosphorylase (EC 2.4.1.211), lnpA (E8MF13). Source: Identification of galacto-N- biose phosphorylase from Clostridium perfringens ATCC13124 (PMID 18183385).
  D-Galactosyl-3-N-acetyl-beta-D-galactosamine + Phosphate => alpha-D-Galactose 1-phosphate + N-Acetyl-D-galactosamine; rate law Sequential Bi Bi; 30 °C; Km(D-Galactosyl-3-N-acetyl-beta-D-galactosamine) 0.0056 ± 0.00068 M, concentration(Phosphate) 0 to 0.01 M, Ki(D-Galactosyl-3-N-acetyl-beta-D-galactosamine) 0.044 ± 0.023 M, kcat/Km(D-Galactosyl-3-N-acetyl-beta-D-galactosamine) 1.24e+04 M^-1 s^-1, Km(Phosphate) 0.00058 ± 0.0003 M, concentration(D-Galactosyl-3-N-acetyl-beta-D-galactosamine) 0 to 0.01 M, kcat 69 ± 3.8 s^-1
Clostridium perfringens: 1,3-beta-galactosyl-N-acetylhexosamine phosphorylase (EC 2.4.1.211), A0A0H2YRA5. Source: Identification of galacto-N- biose phosphorylase from Clostridium perfringens ATCC13124 (PMID 18183385).
  Phosphate + D-Galactosyl-3-N-acetyl-beta-D-galactosamine => alpha-D-Galactose 1-phosphate + N-Acetyl-D-galactosamine; rate law Sequential Bi Bi; recombinant; 37 °C; Km(D-Galactosyl-3-N-acetyl-beta-D-galactosamine) 0.0017 ± 0.00027 M, Ki(D-Galactosyl-3-N-acetyl-beta-D-galactosamine) 0.0052 ± 0.002 M, kcat/Km(D-Galactosyl-3-N-acetyl-beta-D-galactosamine) 3700 M^-1 s^-1, Km(Phosphate) 0.00052 ± 0.00016 M, concentration(D-Galactosyl-3-N-acetyl-beta-D-galactosamine) 0 to 0.01 M, kcat 6.3 ± 0.38 s^-1, concentration(Phosphate) 0 to 0.005 M